OR4C11 (olfactory receptor, family 4, subfamily C, member 11)
Signalling relations curated in SPIKE. Organism: Homo sapiens.

Member of: Olfactory receptors-F4 (family)